UGP2: pathway-derived functional interactions
Reactome functional interaction network. Organism: Homo sapiens.

UGP2 is acted on by [expression control] PBX3.